# Lymphocyte cytosolic protein 2 (LCP2, UniProt F1MGR6)

Organism: not recorded

## Reactions it takes part in
High affinity immunoglobulin epsilon receptor + Tyrosine-protein kinase SYK => GRB2-associated-binding protein 2 + 1-phosphatidylinositol 4,5-bisphosphate phosphodiesterase gamma-1 + Phosphatidylinositol 3-kinase + Lymphocyte cytosolic protein 2 + Guanine nucleotide exchange factor VAV3 + Linker for activation of T-cells family member 1
Lymphocyte cytosolic protein 2 => Guanine nucleotide exchange factor VAV3 + 1-phosphatidylinositol 4,5-bisphosphate phosphodiesterase gamma-1